D-glucarate degradation in Xanthomonas campestris pv. campestris (strain 8004)

Class: Carbohydrate acid metabolism

Sub-pathway: 2,5-dioxopentanoate from D-glucarate
Step 2 of 2: Probable 5-dehydro-4-deoxyglucarate dehydratase, gene XC_0954, UniProt Q4UY45, EC 4.2.1.41
  5-dehydro-4-deoxy-D-glucarate + H(+) = 2,5-dioxopentanoate + CO2 + H2O [RHEA:24608]
  Evidence for the pathway: by sequence model
